bisphenol S
Mesocricetus auratus, Comparative Toxicogenomics Database, MeSH C543008

Bisphenol S results in decreased expression of protein:
- AR, BCL2, FOXO1, GJA1, HMOX1, MTNR1A, NFE2L2, PCNA, SIRT1 (PMID 33098627)
- ESR1, INSR, PIK3C2B, SLC2A4, THRA (PMID 37002642)

Bisphenol S results in decreased phosphorylation of protein:
- AKT1, AKT2, AKT3 (PMID 37002642)

Bisphenol S results in increased expression of protein:
- CASP3, PTGS2, RELA (PMID 33098627)

Bisphenol S results in increased secretion of protein:
- CRP, TNF (PMID 37002642)

Bisphenol S results in decreased expression of mRNA:
- MTNR1A, SIRT1 (PMID 37002642)

Bisphenol S results in increased expression of mRNA:
- NOS2, RELA (PMID 37002642)

Bisphenol S results in decreased activity of protein:
- CAT (PMID 33098627)

Bisphenol S results in decreased susceptibility to protein:
- INS (PMID 37002642)

Interactions in context:
- Melatonin inhibits the reaction [bisphenol S results in decreased phosphorylation of AKT1 protein] (PMID 37002642)
- Melatonin inhibits the reaction [bisphenol S results in decreased phosphorylation of AKT2 protein] (PMID 37002642)
- Melatonin inhibits the reaction [bisphenol S results in decreased phosphorylation of AKT3 protein] (PMID 37002642)
- Melatonin inhibits the reaction [bisphenol S results in decreased expression of AR protein] (PMID 33098627)
- Melatonin inhibits the reaction [bisphenol S results in decreased expression of BCL2 protein] (PMID 33098627)
- Melatonin inhibits the reaction [bisphenol S results in increased expression of CASP3 protein] (PMID 33098627, 37002642)
- Melatonin inhibits the reaction [bisphenol S results in decreased activity of CAT protein] (PMID 33098627, 37002642)
- Melatonin inhibits the reaction [bisphenol S results in increased secretion of CRP protein] (PMID 37002642)
- Melatonin inhibits the reaction [bisphenol S results in decreased expression of ESR1 protein] (PMID 37002642)
- Melatonin inhibits the reaction [bisphenol S results in decreased expression of FOXO1 protein] (PMID 33098627, 37002642)
- Melatonin inhibits the reaction [bisphenol S results in decreased expression of GJA1 protein] (PMID 33098627, 37002642)
- Melatonin inhibits the reaction [bisphenol S results in decreased expression of HMOX1 protein] (PMID 33098627)
- Melatonin inhibits the reaction [bisphenol S results in decreased susceptibility to INS protein] (PMID 37002642)
- Melatonin inhibits the reaction [bisphenol S results in decreased expression of INSR protein] (PMID 37002642)
- Melatonin inhibits the reaction [bisphenol S results in decreased expression of MTNR1A mRNA] (PMID 37002642)
- Melatonin inhibits the reaction [bisphenol S results in decreased expression of MTNR1A protein] (PMID 33098627)
- Melatonin inhibits the reaction [bisphenol S results in decreased expression of NFE2L2 protein] (PMID 33098627, 37002642)
- Melatonin inhibits the reaction [bisphenol S results in decreased expression of PCNA protein] (PMID 33098627, 37002642)
- Melatonin inhibits the reaction [bisphenol S results in decreased expression of PIK3C2B protein] (PMID 37002642)
- Melatonin inhibits the reaction [bisphenol S results in increased expression of PTGS2 protein] (PMID 33098627, 37002642)
- Melatonin inhibits the reaction [bisphenol S results in increased expression of RELA mRNA] (PMID 37002642)
- Melatonin inhibits the reaction [bisphenol S results in increased expression of RELA protein] (PMID 33098627, 37002642)
- Melatonin inhibits the reaction [bisphenol S results in decreased expression of SIRT1 mRNA] (PMID 37002642)
- Melatonin inhibits the reaction [bisphenol S results in decreased expression of SIRT1 protein] (PMID 33098627, 37002642)
- Melatonin inhibits the reaction [bisphenol S results in decreased expression of SLC2A4 protein] (PMID 37002642)
- Melatonin inhibits the reaction [bisphenol S results in decreased expression of THRA protein] (PMID 37002642)
- Melatonin inhibits the reaction [bisphenol S results in increased secretion of TNF protein] (PMID 37002642)

Effects on cell and tissue processes:
- bisphenol S affects lipid catabolic process, in Testis (PMID 33098627)
- [bisphenol S affects lipid catabolic process] which results in increased abundance of Malondialdehyde, in Testis (PMID 33098627)
- Melatonin inhibits the reaction [[bisphenol S affects lipid catabolic process] which results in increased abundance of Malondialdehyde], in Testis (PMID 33098627)
- bisphenol S affects melatonin biosynthetic process, in Serum (PMID 33098627)
- [bisphenol S affects melatonin biosynthetic process] which results in decreased abundance of Melatonin, in Serum (PMID 33098627)
- bisphenol S results in increased negative regulation of catalase activity, in Ovary (PMID 37002642)
- Melatonin inhibits the reaction [bisphenol S results in increased negative regulation of catalase activity], in Ovary (PMID 37002642)
- bisphenol S results in increased negative regulation of estradiol secretion, in Blood, Serum (PMID 37002642)
- Melatonin inhibits the reaction [bisphenol S results in increased negative regulation of estradiol secretion], in Blood, Serum (PMID 37002642)
- bisphenol S results in increased negative regulation of follicle-stimulating hormone secretion, in Blood, Serum (PMID 37002642)
- Melatonin inhibits the reaction [bisphenol S results in increased negative regulation of follicle-stimulating hormone secretion], in Blood, Serum (PMID 37002642)
- bisphenol S results in increased negative regulation of luteinizing hormone secretion, in Blood, Serum (PMID 37002642)
- Melatonin inhibits the reaction [bisphenol S results in increased negative regulation of luteinizing hormone secretion], in Blood, Serum (PMID 37002642)
- bisphenol S results in increased negative regulation of ovarian follicle development, in Ovarian Follicle (PMID 37002642)
- Melatonin inhibits the reaction [bisphenol S results in increased negative regulation of ovarian follicle development], in Ovarian Follicle (PMID 37002642)
- bisphenol S results in increased negative regulation of progesterone secretion, in Blood, Serum (PMID 37002642)
- Melatonin inhibits the reaction [bisphenol S results in increased negative regulation of progesterone secretion], in Blood, Serum (PMID 37002642)
- bisphenol S results in increased negative regulation of superoxide anion generation, in Ovary (PMID 37002642)
- Melatonin inhibits the reaction [bisphenol S results in increased negative regulation of superoxide anion generation], in Ovary (PMID 37002642)
- bisphenol S results in increased negative regulation of thyroid-stimulating hormone secretion, in Blood, Serum (PMID 37002642)
- Melatonin inhibits the reaction [bisphenol S results in increased negative regulation of thyroid-stimulating hormone secretion], in Blood, Serum (PMID 37002642)
- bisphenol S affects nitrate metabolic process, in Blood, Serum (PMID 37002642)
- bisphenol S results in increased ovarian follicle atresia, in Ovarian Follicle (PMID 37002642)
- Melatonin inhibits the reaction [bisphenol S results in increased ovarian follicle atresia], in Ovarian Follicle (PMID 37002642)
- bisphenol S results in increased positive regulation of insulin secretion, in Blood, Serum (PMID 37002642)
- Melatonin inhibits the reaction [bisphenol S results in increased positive regulation of insulin secretion], in Blood, Serum (PMID 37002642)
- bisphenol S results in increased positive regulation of lipid catabolic process, in Ovary (PMID 37002642)
- Melatonin inhibits the reaction [bisphenol S results in increased positive regulation of lipid catabolic process], in Ovary (PMID 37002642)
- bisphenol S results in increased regulation of glucose metabolic process, in Blood, Serum (PMID 37002642)
- Melatonin inhibits the reaction [bisphenol S results in increased regulation of glucose metabolic process], in Blood, Serum (PMID 37002642)
- bisphenol S affects spermatogenesis, in Seminiferous Tubules (PMID 33098627)
- Melatonin inhibits the reaction [bisphenol S affects spermatogenesis], in Seminiferous Tubules (PMID 33098627)
- bisphenol S affects sperm motility, in Spermatozoa (PMID 33098627)
- Melatonin inhibits the reaction [bisphenol S affects sperm motility], in Spermatozoa (PMID 33098627)
- bisphenol S results in decreased superoxide dismutase activity, in Testis (PMID 33098627)
- Melatonin inhibits the reaction [bisphenol S results in decreased superoxide dismutase activity], in Testis (PMID 33098627)
- bisphenol S affects testosterone biosynthetic process, in Serum (PMID 33098627)
- [bisphenol S affects testosterone biosynthetic process] which results in decreased abundance of Testosterone, in Serum (PMID 33098627)
